A KEGG ortholog group

[Reactions catalysed]
- Phosphoenolpyruvate <=> 3-Phosphonopyruvate (R00661)

[Pathways]
- Phosphonate and phosphinate metabolism (map00440)
- Biosynthesis of various antibiotics (map00998)
- Metabolic pathways (map01100)
- Biosynthesis of secondary metabolites (map01110)
- Microbial metabolism in diverse environments (map01120)

[Functional classification]
- Enzymes > 5. Isomerases > 5.4  Intramolecular transferases > 5.4.2  Phosphotransferases (phosphomutases) > 5.4.2.9  phosphoenolpyruvate mutase

Name of this ortholog: phosphoenolpyruvate phosphomutase
KEGG ortholog K01841
Symbol: pepM
EC: 5.4.2.9

[Cross-references]
- COG: COG2513
- GO: 0050188

[References]
- Hidaka T et al. Carboxyphosphonoenolpyruvate phosphonomutase, a novel enzyme catalyzing C-P bond formation. J Bacteriol 172:3066-72 (1990) PMID:2160937
- Seidel HM et al. Phosphonate biosynthesis: isolation of the enzyme responsible for the formation of a carbon-phosphorus bond. Nature 335:457-8 (1988) PMID:3138545
